Metabolic routes of acetate (A) and malonate (B) in R
A Disjointed Pathway for Malonate Degradation by Rhodopseudomonas palustris. Zhaobao Wang, et al. Appl Environ Microbiol. 2020 Jun;86(11):e00631-20. PMC7237771, FIG 5

Metabolic routes of acetate (A) and malonate (B) in R. palustris.

Candidate Homo sapiens genes, from OCR of the figure and alias matching: WDTC1
